Malathion
Lucilia cuprina, Comparative Toxicogenomics Database, MeSH D008294

Interactions in context:
- ALPHA-EST7 protein affects the metabolism of and affects the susceptibility to Malathion (PMID 15041019)
- ALPHA-EST7 protein affects the susceptibility to Malathion (PMID 10692012)
- ALPHA-EST7 protein mutant form results in decreased susceptibility to Malathion (PMID 10692012)
- ALPHA-EST7 protein mutant form results in increased metabolism of and results in decreased susceptibility to Malathion (PMID 15041019)
